MNXR198183: R05411

Reaction: 2-Hydroxy-6-oxo-6-(2-hydroxyphenyl)-hexa-2,4-dienoate + H(+) = biphenyl-2,2',3-triol + O2
Mass and charge balanced.
EC numbers: 1.13.11.-

The same reaction in each source database:
- ModelSEED rxn03711 (R05411): O2 + 2,2',3-Trihydroxybiphenyl = H+ + 2-Hydroxy-6-oxo-6-(2-hydroxyphenyl)-hexa-2,4-dienoate
